A human disease entry

Genes
  (CAMT1) MPL (MPL proto-oncogene, thrombopoietin receptor)
  (CAMT2) THPO (thrombopoietin)

Pathways
  Cytokine-cytokine receptor interaction (hsa04060)
  JAK-STAT signaling pathway (hsa04630)

The disease described above: Congenital amegakaryocytic thrombocytopenia
KEGG disease H00227
Category: Hematologic disease

Congenital amegakaryocytic thrombocytopenia (CAMT) is an autosomal recessive bone marrow failure syndrome, characterized by thrombocytopenia due to defective megakaryocytopoiesis. The disorder is induced by defective expression or function of the thrombopoietin (THPO) receptor caused by mutations in the MPL gene. Recently, it has been reported that recessive mutations in the THPO gene are a novel cause of this disease.

Classification
  Human diseases in ICD-11 classification > 03 Diseases of the blood or blood-forming organs > Coagulation defects, purpura or other haemorrhagic or related conditions > 3B64  Thrombocytopenia

Cross-references
  ICD-11: 3B64.01
  OMIM: 604498 620481

References
  Ballmaier M and Germeshausen M. Advances in the understanding of congenital amegakaryocytic thrombocytopenia. Br J Haematol 146:3-16 (2009) doi:10.1111/j.1365-2141.2009.07706.x
  Geddis AE. Congenital amegakaryocytic thrombocytopenia and thrombocytopenia with absent radii. Hematol Oncol Clin North Am 23:321-31 (2009) doi:10.1016/j.hoc.2009.01.012
  Savoia A et al. Congenital amegakaryocytic thrombocytopenia: clinical and biological consequences of five novel mutations. Haematologica 92:1186-93 (2007) doi:10.3324/haematol.11425
  Geddis AE. Inherited thrombocytopenia: Congenital amegakaryocytic thrombocytopenia and thrombocytopenia with absent radii. Semin Hematol 43:196-203 (2006) doi:10.1053/j.seminhematol.2006.04.003
  Ihara K et al. Identification of mutations in the c-mpl gene in congenital amegakaryocytic thrombocytopenia. Proc Natl Acad Sci U S A 96:3132-6 (1999) PMID:10077649 [CAMT1]
  Dasouki MJ et al. Exome sequencing reveals a thrombopoietin ligand mutation in a Micronesian family with autosomal recessive aplastic anemia. Blood 122:3440-9 (2013) PMID:24085763 [CAMT2]
